Reactions with no subsystem in Corynebacterium glutamicum ATCC 13032
Subsystem of iCW773R, a genome-scale metabolic model of Corynebacterium glutamicum ATCC 13032. It holds 65 reactions and 45 genes.

reaction | equation | compartment | EC | gene rule | PMID
ACHMSC | O-Acetyl-L-homoserine + L-Cysteine <=> Acetate + L-Cystathionine + H+ | cytosol | - | - | -
aldehyde dehydrogenase (phenylacetaldehyde, NAD) | H2O + NAD+ + Phenylacetaldehyde => 2 H+ + NADH + Phenylacetic acid | cytosol | 1.2.1.39 | exaC [Cgl2796] | -
HSST_2 | L-Homoserine + Succinyl-CoA => CoA + O-Succinyl-L-homoserine | cytosol | - | - | -
maltose alpha-D-glucosyltransferase | Maltose <=> Trehalose | cytosol | 5.4.99.16 | Cgl2303 | -
TDCM-FREE | ATP + tmcm + Trehalose <=> ADP + tdcm | cytosol | - | - | -
MYCOLICACID_Ass | 3.5911 freemyco + 0.044346 tdcm + 0.071339 tmcm => mycoli | cytosol | - | - | -
cgl biomass objective function (ATCC13032) | 0.098705 arabino + 47.7 ATP + 0.01039 DNA + 47.7 H2O + 0.062224 ions + 0.10598 mycoli + 0.098705 peptid + 0.029092 phosph + 0.54028 protein + 0.05195 RNA c + 0.002679 soluble-pool => 47.7 ADP + Biomass: total + 47.7 H+ + 47.7 Phosphate | cytosol | - | - | -
TMCM-FREE | ATP + freemyco + Trehalose => ADP + tmcm | cytosol | - | - | -
trehalose via PEP:Pyr | Phosphoenolpyruvate + Trehalose => Pyruvate + alpha,alpha'-Trehalose 6-phosphate | cytosol | - | Cgl1933 or CGL_RS14325 [Cgl2875] or CGL_RS14335 [Cgl2878] | -
pyruvate carboxylase | ATP + Bicarbonate + Pyruvate <=> ADP + H+ + Oxaloacetate + Phosphate | cytosol | 6.4.1.1 | CGL_RS03440 [Cgl0689] | -
2-methylcitrate synthase | H2O + Oxaloacetate + Propanoyl-CoA <=> CoA + hcat | cytosol | 2.3.3.5 | CGL_RS03290 [Cgl0659] | -
PPASUCC | Oxaloacetate + Propionate (n-C3:0) => Pyruvate + Succinate | cytosol | - | - | -
L-lactate dehydrogenase | H+ + NADH + Pyruvate => L-Lactate + NAD+ | cytosol | 1.1.1.27 | CGL_RS14490 [Cgl2911] | -
trehalose-6-phosphate hydrolase | H2O + alpha,alpha'-Trehalose 6-phosphate => D-Glucose 6-phosphate + D-Glucose | cytosol | 3.2.1.93 | - | -
inositol-3-phosphate synthase | D-Glucose 6-phosphate => 1D-myo-Inositol 1-phosphate | cytosol | 5.5.1.4 | CGL_RS14930 [Cgl2996] | -
PEPTIDOGLYCAN_Ass | 0.89721 D-Alanyl-D-alanine + 2.2426 ATP + 0.48358 D-Glucose + 0.48358 Glycine + 2.2426 H2O + 0.48358 UDP-N-acetyl-D-glucosamine + 0.48358 UDP-N-acetylmuramate + 0.48358 UDP-N-acetylmuramoyl-L-alanyl-D-gamma-glutamyl-meso-2,6-diaminopimelate => 2.2426 ADP + 0.49233 L-Alanine + 2.2426 H+ + peptid + 2.2426 Phosphate + 0.48358 UDP + 0.48358 UMP | cytosol | - | - | -
Valine-pyruvate aminotransferase | 3-Methyl-2-oxobutanoate + L-Alanine => Pyruvate + L-Valine | cytosol | 2.6.1.66 | Cgl2844 | -
PROTEIN | 1.3527 L-Alanine + 0.38519 L-Arginine + 0.39281 L-Asparagine + 0.39281 L-Aspartate + 40.0656 ATP + 0.089437 L-Cysteine + 0.69314 L-Glutamine + 1.1139 L-Glutamate + 0.71651 Glycine + 30.7601 H2O + 0.13619 L-Histidine + 0.38316 L-Isoleucine + 0.71347 L-Leucine + 0.37909 L-Lysine + 0.15347 L-Methionine + 0.26018 L-Phenylalanine + 0.32319 L-Proline + 0.498 L-Serine + 0.5539 L-Threonine + 0.055899 L-Tryptophan + 0.15753 L-Tyrosine + 0.55492 L-Valine => 40.0656 ADP + 40.0656 H+ + 40.0656 Phosphate + protein | cytosol | - | - | -
mannose-1-phosphate guanylyltransferase | GTP + D-Mannose 1-phosphate <=> GDP-D-mannose + Diphosphate | cytosol | 2.7.7.13 | Cgl0742 | -
methylmalonate-semialdehyde dehydrogenase | 2-Methyl-3-oxopropanoate + CoA + H2O + NAD+ => Bicarbonate + NADH + Propanoyl-CoA | cytosol | 1.2.1.27 | CGL_RS00840 [Cgl0160] or Cgl0295 | -
Propanoyl-CoA:carbon-dioxide ligase (ADP-forming) | ATP + Bicarbonate + Propanoyl-CoA <=> ADP + H+ + (S)-Methylmalonyl-CoA + Phosphate | cytosol | 6.4.1.3 | CGL_RS03530 [Cgl0707] | -
UDPARA | H+ + alpha-D-Ribose 5-phosphate + UTP => Diphosphate + udpara | cytosol | - | - | -
ARABINOGALACTAN_Ass | 6.6402 udpara + 0.71115 UDPgalactose => arabino + 7.3514 UDP | cytosol | - | - | -
mannitol 2-dehydrogenase | D-Fructose + H+ + NADH => D-Mannitol + NAD+ | cytosol | 1.1.1.67 | CGL_RS00595 [Cgl0109] | -
dihydroxyacetone phosphate phosphatase | Dihydroxyacetone + Phosphate => Dihydroxyacetone phosphate + H2O | cytosol | - | - | -
dihydroxyacetone phosphate phosphatase2 | ATP + Dihydroxyacetone => ADP + Dihydroxyacetone phosphate | cytosol | - | - | -
Creatinine deaminase | Creatinine + H2O => Ammonia + N-methylhydantoin | cytosol | 3.5.4.21 | CGL_RS00430 [Cgl0076] | -
urea amidohydrolase | H2O + Urea => CO2 + 2 Ammonium | cytosol | 3.5.1.5 | CGL_RS00470 [Cgl0084] and CGL_RS00475 [Cgl0085] and ureC [Cgl0086] | -
Biotin:CoA ligase (AMP-forming) | ATP + Biotin + H+ => Biotinyl-5-AMP + Diphosphate | cytosol | - | - | -
Biotinyl-5'-AMP:apo-[carboxylase] ligase (AMP-forming) | Apo-[carboxylase] + Biotinyl-5-AMP <=> AMP + Holo-[carboxylase] + H+ | cytosol | - | - | -
Acetyl-CoA carboxylase | Acetyl-CoA + carboxybiotin-carboxyl-carrier protein <=> Holo-[carboxylase] + Malonyl-CoA | cytosol | - | - | -
SOL_POOL | 0.12386 Acetyl-CoA + 0.099086 S-Adenosyl-L-methionine + 0.000887 Biotin + 0.099086 chorismate + 0.074314 CoA + 0.013872 Malonyl-CoA + 0.79269 NAD+ + 0.019817 NADH + 0.049543 NADP+ + 0.14863 NADPH + 0.099086 Pyridoxal 5'-phosphate + 0.043598 Succinyl-CoA + 0.024558 Undecaprenyl diphosphate => soluble-pool | cytosol | - | - | -
UDP-N-acetylmuramate dehydrogenase | H+ + NADPH + UDP-N-acetyl-3-O-(1-carboxyvinyl)-D-glucosamine => NADP+ + UDP-N-acetylmuramate | cytosol | 1.3.1.98 | murB [Cgl0353] or Cgl0397 | -
glycolate oxidase | Glycolate + O2 => Glyoxylate + Hydrogen peroxide | cytosol | 1.1.3.15 | CGL_RS11475 [Cgl2315] | -
malonate-semialdehyde dehydrogenase | CoA + Malonate semialdehyde + NAD+ => Acetyl-CoA + CO2 + NADH | cytosol | 1.2.1.18 | CGL_RS00840 [Cgl0160] or Cgl0295 | -
pyridoxal 5'-phosphate synthase | Glyceraldehyde 3-phosphate + L-Glutamine + alpha-D-Ribose 5-phosphate <=> L-Glutamate + 3 H2O + H+ + Phosphate + Pyridoxal 5'-phosphate | cytosol | 4.3.3.6 | Cgl0788 and pdxT [Cgl0789] | -
glutamate N-acetyltransferase | N2-Acetyl-L-ornithine + L-Glutamate <=> N-Acetyl-L-glutamate + Ornithine | cytosol | 2.3.1.35 | argJ [Cgl1395] | -
ornithine cyclase | Ornithine => Ammonia + L-Proline | cytosol | 4.3.1.12 | Cgl1582 | -
taurine aminotransferase | 2-Oxoglutarate + tau <=> 2-sulfoacetaldehyde + L-Glutamate | cytosol | 2.6.1.55 | Cgl2441 or CGL_RS01050 [Cgl0202] | -
dTDP-4-dehydrorhamnose 3,5-epimerase | dTDP-4-dehydro-6-deoxy-D-glucose => dTDP-4-dehydro-6-deoxy-L-mannose | cytosol | 5.1.3.13 | CGL_RS01735 [Cgl0333] | -
5-formyltetrahydrofolate cyclo-ligase | 5-Formyltetrahydrofolate + ATP => ADP + 5,10-Methylenetetrahydrofolate + Phosphate | cytosol | 6.3.3.2 | CGL_RS04425 [Cgl0881] | -
thymidylate synthase2 | dUMP + H+ + 5,10-Methylenetetrahydrofolate + NADPH => dTMP + NADP+ + 5,6,7,8-Tetrahydrofolate | cytosol | 2.1.1.148 | thyX [Cgl1972] | -
DNA | 4.4671 ATP + 0.75257 dAMP + 0.87632 dCMP + 0.87632 dGMP + 0.75257 dTMP + 1.2103 H2O => 4.4671 AMP + DNA + 4.4671 H+ + 4.4671 Diphosphate | cytosol | - | - | -
Phosphonate hydrogenase | H2O + Phosphonate => H2 + Phosphate | cytosol | 3.1.3.1 | CGL_RS12170 [Cgl2457] | -
sulfite reductase | Oxidized ferredoxin + 3 H2O + Hydrogen sulfide => 6 Reduced ferredoxin + 6 H+ + Sulfite | cytosol | 1.8.7.1 | CGL_RS14030 [Cgl2817] | -
SO3TRDRD | Adenosine 5'-phosphosulfate + Reduced thioredoxin => AMP + 2 H+ + Sulfite + Oxidized thioredoxin | cytosol | - | - | -
myo-inositol 2-dehydrogenase | myo-Inositol + NAD+ <=> 2-Inosose + H+ + NADH | cytosol | 1.1.1.18 | CGL_RS00860 [Cgl0164] or CGL_RS10470 [Cgl2110] or iolG [Cgl3062] or CGL_RS15235 [Cgl3063] | -
myo-inosose-2 dehydratase | 2-Inosose <=> H2O + 3D-(3,5/4)-Trihydroxycyclohexane-1,2-dione | cytosol | 4.2.1.44 | CGL_RS00855 [Cgl0163] | -
THcHDO hydrolase | H2O + 3D-(3,5/4)-Trihydroxycyclohexane-1,2-dione => 5-Deoxy-D-glucuronate | cytosol | 3.7.1.22 | Cgl0162 | -
5-deoxy-glucuronate isomerase | 5-Deoxy-D-glucuronate <=> 5-dehydro-2-deoxy-D-gluconate | cytosol | 5.3.1.30 | iolB [Cgl0161] | -
5-dehydro-2-deoxygluconokinase | ATP + 5-dehydro-2-deoxy-D-gluconate => 6-Phospho-5-dehydro-2-deoxy-D-gluconate + ADP | cytosol | 2.7.1.92 | Cgl0158 | -
O-acetylhomoserine aminocarboxypropyltransferase | O-Acetyl-L-homoserine + Methanethiol => Acetate + L-Homocysteine | cytosol | 2.5.1.49 | CGL_RS03265 [Cgl0653] | -
GSNHYDROLASE | Guanosine + H2O => Guanine + D-Ribose | cytosol | 3.2.2.8 | Cgl1143 or CGL_RS05710 [Cgl1144] | -
indoleglycerol phosphate synthetase | 1-(2-Carboxyphenylamino)-1-deoxy-D-ribulose 5-phosphate => C'-(3-Indolyl)-glycerol 3-phosphate + CO2 + H2O | cytosol | 4.1.1.48 | trpCF [Cgl3033] | -
AGPSC | Glycerol 3-phosphate + 0.004 cis-hexadec-9-enoyl-[acyl-carrier protein] (n-C16:1) + 0.004 Myristoyl-ACP (n-C14:0ACP) + 0.01 Octadecanoyl-ACP (n-C18:0ACP) + 0.544 cis-octadec-11-enoyl-[acyl-carrier protein] (n-C18:1) + 0.438 Palmitoyl-ACP (n-C16:0ACP) => 1ag3p-SC + acyl carrier protein | cytosol | - | - | -
PA | 1ag3p-SC + 0.004 cis-hexadec-9-enoyl-[acyl-carrier protein] (n-C16:1) + 0.004 Myristoyl-ACP (n-C14:0ACP) + 0.01 Octadecanoyl-ACP (n-C18:0ACP) + 0.544 cis-octadec-11-enoyl-[acyl-carrier protein] (n-C18:1) + 0.438 Palmitoyl-ACP (n-C16:0ACP) => acyl carrier protein + phosphatidate | cytosol | - | - | -
CDPDAG | CTP + phosphatidate <=> CDPdiacylglycerol + Diphosphate | cytosol | - | - | -
APG | CDPdiacylglycerol + Glycerol 3-phosphate <=> apg + CMP | cytosol | - | - | -
CLPN | apg => Cardiolipin + Glycerol + Phosphate | cytosol | - | - | -
PHOSPHOLIPID_Ass | 1.0585 apg + 0.0065396 Cardiolipin + 0.03083 phosphatidate + 0.060725 pim + 0.039238 pit => phosph | cytosol | - | - | -
PIT | CDPdiacylglycerol => pit | cytosol | - | - | -
PIM | pit => pim | cytosol | - | - | -
FREEMYCOLICACID_Ass | 0.012 cis-hexadec-9-enoyl-[acyl-carrier protein] (n-C16:1) + 0.007 Myristoyl-ACP (n-C14:0ACP) + 0.009 Octadecanoyl-ACP (n-C18:0ACP) + 0.521 cis-octadec-11-enoyl-[acyl-carrier protein] (n-C18:1) + 0.437 Palmitoyl-ACP (n-C16:0ACP) + 0.014 cis-tetradec-7-enoyl-[acyl-carrier protein] (n-C14:1) => acyl carrier protein + freemyco | cytosol | - | - | -
IONS | 0.54282 Calcium + 0.54282 Chloride + 0.002624 Co2+ + 0.073913 Cu2+ + 0.70023 Fe2+ + 0.81422 Fe3+ + 20.3556 potassium + 0.90469 magnesium + 0.072104 Mn2+ + 0.033655 nickel + 0.45235 Sulfate + 0.035554 Zinc => ions | cytosol | - | - | -
RNA | 1.9309 ATP + 0.6972 CTP + 1.0161 GTP + 0.7062 UTP => 1.243 ADP + 1.8644 H2O + 1.243 H+ + 3.1074 Diphosphate + RNA c | cytosol | - | - | -